Pathway: AMP biosynthesis via de novo pathway
Organism: Pseudomonas savastanoi pv. phaseolicola (strain 1448A / Race 6) (Pseudomonas syringae pv. phaseolicola (strain 1448A / Race 6))

Class: Purine metabolism

Sub-pathway: AMP from IMP
Step 1 of 2: Adenylosuccinate synthetase, gene purA (PSPPH_0570), UniProt Q48NZ7, EC 6.3.4.4
  IMP + L-aspartate + GTP = N(6)-(1,2-dicarboxyethyl)-AMP + GDP + phosphate + 2 H(+) [RHEA:15753]
  Cofactors: Mg(2+)
  Location: Cytoplasm
  Evidence for the pathway: by sequence model
